MNXR121777: N-hydroxy-L-valine N-monooxygenase

Reaction: N,N-dihydroxy-L-valine + an oxidized flavin + H2O = N-hydroxy-L-valine + a reduced flavin + O2
Not balanced or not checked.
Compounds:
- N,N-dihydroxy-L-valine (MNXM3057; chebi:61142), C5H10NO4, charge -1, SMILES CC(C)[C@@H](C(=O)[O-])N(O)O
- an oxidized flavin (MNXM729100; chebi:60531), C12H8N4O2*, charge -1, SMILES [*]N1C2=CC(C)=C(C)C=C2N=C2C(=O)[N-]C(=O)N=C21
- H2O (WATER; mnx:WATER), H2O, charge 0, SMILES [H]O[H]
- N-hydroxy-L-valine (MNXM3069; chebi:61140), C5H10NO3, charge -1, SMILES CC(C)[C@H](NO)C(=O)[O-]
- a reduced flavin (MNXM728238; chebi:62787), C12H11N4O2*, charge 0, SMILES [*]N1C2=CC(C)=C(C)C=C2NC2=C1NC(=O)NC2=O
- O2 (MNXM735438; chebi:15379), O2, charge 0, SMILES O=O

The same reaction in each source database:
- MetaCyc RXN-5064 (N-hydroxy-L-valine N-monooxygenase; CYP79D1; CYP79D2; L-valine,NADPH:oxygen oxidoreductase (N-hydroxylating)): N-hydroxy-L-valine + dioxygen + a reduced [NADPH-hemoprotein reductase] => N,N-dihydroxy-L-valine + an oxidized [NADPH-hemoprotein reductase] + H2O
